iECUMN_1333: Glutamate Metabolism
Organism: Escherichia coli UMN026
5 reactions and 8 genes.

- L-Glutamine + H2O → L-Glutamate + Ammonium in the periplasm. Glutaminase (EC 6.3.5.2, 4.3.3.6, 6.3.5.5, 1.4.7.1, 6.3.5.4, 3.5.1.2, 6.3.4.2, 1.4.1.13, 3.5.1.38), encoded by ansB [ECUMN_3312]. Rhea 15892, 15889; KEGG R00256; MetaNetX MNXR100030.
- ATP + L-Glutamate + Ammonium → ADP + L-Glutamine + H+ + Phosphate in the cytosol. Glutamine synthetase (EC 6.3.1.2), encoded by glnA [ECUMN_4393] or puuA [ECUMN_1603]. Rhea 16172, 16171; KEGG R00253; MetaNetX MNXR100024.
- L-Glutamine + H2O → L-Glutamate + Ammonium in the cytosol. Glutaminase (EC 6.3.5.2, 4.3.3.6, 6.3.5.5, 1.4.7.1, 6.3.5.4, 3.5.1.2, 6.3.4.2, 1.4.1.13, 3.5.1.38), encoded by pabB [ECUMN_2104] or ybaS [ECUMN_0524] or yneH [ECUMN_1792]. Rhea 15892, 15889; KEGG R00256; MetaNetX MNXR100030.
- L-Glutamate + H+ → 4-Aminobutanoate + CO2 in the cytosol. Glutamate Decarboxylase (EC 4.1.1.15), encoded by gadB [ECUMN_1747]. Rhea 17787, 17785; KEGG R00261; MetaNetX MNXR95942.
- L-Glutamate + H2O + NADP+ ⇌ 2-Oxoglutarate + H+ + NADPH + Ammonium in the cytosol. Glutamate dehydrogenase (NADP) (EC 1.4.1.13, 1.4.1.3, 1.4.1.4), encoded by gdhA [ECUMN_2049]. Rhea 11613, 11614; KEGG R00248; MetaNetX MNXR100086.